Compound: 11-O-Demethylpradinone II
KEGG compound C06773

[Properties]
* Formula: C24H16O11
* Exact mass: 480.0693
* Mol weight: 480.38

[Classification]
* Lipids > PK  Polyketides > PK13 Aromatic polyketides > PK1312 Other aromatic polyketides

[Cross-references]
* PubChem: 8993
* ChEBI: 724
* KNApSAcK: C00016800
* NIKKAJI: J534.401H
